Regulator: miR-618
Type: microRNA
Organism: Homo sapiens
Identifier: URS0000450F92_9606

Targets:
- miR-618 (microRNA) destabilizes JAK2 by post transcriptional regulation. PMID 39716199